Relations of Homo sapiens STX7 in Comparative Toxicogenomics Database, through Pathway Commons
This database curates links between chemicals and genes. Its gene-to-gene pairs are inferred by rule, often only because both genes are linked to the same chemical, so the cited papers may not show a direct effect.

STX7 has its expression controlled by PPARG [PMID 16197558].
STX7 is affected by (-)-epigallocatechin 3-gallate [PMID 22079256]; 2,2',4,4'-Tetrabromodiphenyl ether [PMID 31675489]; 2,3,7,8-tetrachlorodibenzodioxine [PMID 21632981, 34747641]; 2,4-dibromophenyl 2,4,6-tribromophenyl ether [PMID 31675489]; 3,3',5,5'-tetrabromobisphenol A [PMID 31675489]; Bisphenol B [PMID 34186270]; Delta(9)-tetrahydrocannabinol [PMID 32103029]; Enterolactone [PMID 19167446]; FR900359 [PMID 37730182]; LY294002 [PMID 12710931]; Lactic Acid [PMID 30851411]; N(alpha)-methyl-L-tryptophan [PMID 31054353]; N-methyl-4-phenylpyridinium; Resveratrol [PMID 23557933]; aflatoxin B1 [PMID 27153756]; all-trans-retinoic acid [PMID 33167477]; benzo[a]pyrene [PMID 27901495]; bisphenol A [PMID 31675489, 37567409]; bisphenol F [PMID 34186270]; caffeine [PMID 35688186]; ciglitazone [PMID 16197558]; coumestrol [PMID 19167446]; decabromodiphenyl ether [PMID 31675489]; dicrotophos [PMID 28302478]; ivermectin [PMID 32959892].
STX7 is affected by nickel atom [PMID 23195993]; ochratoxin A [PMID 22124623]; perfluorooctanoic acid [PMID 26879310]; potassium chromate [PMID 22079256]; sodium arsenite [PMID 28595984, 34032870]; sunitinib [PMID 31533062]; tert-butyl hydroperoxide [PMID 15336504]; trichostatin A [PMID 28542535]; urethane [PMID 28818685]; valproic acid [PMID 19101580, 25979313, 28001369, 29154799].